MNXR145513: Mannose-1-phosphate guanylyltransferase (GDP)

Reaction: GDP (MNXM1103285) + alpha-D-mannose 1-phosphate (MNXM1106057) + H(+) (MNXM1) = GDP-alpha-D-mannose (MNXM1104188) + phosphate (MNXM9)
Mass and charge balanced.
Compounds:
- GDP (MNXM1103285; chebi:58189), C10H12N5O11P2, charge -3, SMILES NC1=NC2=C(N=CN2[C@@H]2O[C@H](COP(=O)([O-])OP(=O)([O-])[O-])[C@@H](O)[C@H]2O)C(=O)N1
- alpha-D-mannose 1-phosphate (MNXM1106057; chebi:58409), C6H11O9P, charge -2, SMILES O=P([O-])([O-])O[C@H]1O[C@H](CO)[C@@H](O)[C@H](O)[C@@H]1O
- H(+) (MNXM1; mnx:PROTON), H, charge 1, SMILES [H+]
- GDP-alpha-D-mannose (MNXM1104188; chebi:57527), C16H23N5O16P2, charge -2, SMILES NC1=NC2=C(N=CN2[C@@H]2O[C@H](COP(=O)([O-])OP(=O)([O-])O[C@H]3O[C@H](CO)[C@@H](O)[C@H](O)[C@@H]3O)[C@@H](O)[C@H]2O)C(=O)N1
- phosphate (MNXM9; chebi:43474), HO4P, charge -2, SMILES [H]OP(=O)([O-])[O-]
EC numbers: 2.7.7.22 (mannose-1-phosphate guanylyltransferase (GDP)); 2.7.7.69 (GDP-L-galactose/GDP-D-glucose: hexose 1-phosphate guanylyltransferase)

The same reaction in each source database:
- BiGG MAN1PT2 (Mannose-1-phosphate guanylyltransferase (GDP)): GDP-D-mannose + Phosphate = GDP C10H12N5O11P2 + H+ + D-Mannose 1-phosphate
- KEGG R00883 (GDP:D-mannose-1-phosphate guanylyltransferase): GDP + D-Mannose 1-phosphate <=> Orthophosphate + GDP-mannose
- MetaCyc MANNPGUANYLTRANGDP-RXN: GDP + alpha-D-mannose 1-phosphate + H+ => phosphate + GDP-alpha-D-mannose
- Rhea 12905: alpha-D-mannose 1-phosphate + GDP + H(+) = GDP-alpha-D-mannose + phosphate
- SABIO-RK 9123: GDP + D-Mannose 1-phosphate = Phosphate + GDP-D-mannose
- ModelSEED rxn00640 (GDP:D-mannose-1-phosphate guanylyltransferase; GDP mannose phosphorylase; GDP-mannose 1-phosphate guanylyltransferase; GDP:alpha-D-mannose-1-phosphate guanylyltransferase; R00883; guanosine diphosphate-mannose 1-phosphate guanylyltransferase; guanosine diphosphomannose phosphorylase; mannose 1-phosphate (guanosine diphosphate) guanylyltransferase; mannose 1-phosphate guanylyltransferase; mannose-1-phosphate guanylyltransferase (GDP); mannose-1-phosphate guanylyltransferase (GDP) reversible; mannose-1-phosphateguanylyltransferase-GDPreversible): GDP + D-Mannose1-phosphate = Phosphate + GDP-mannose
